L-methionine biosynthesis via salvage pathway in Bombyx mori (Silk moth)

Class: Amino-acid biosynthesis

Sub-pathway: L-methionine from S-methyl-5-thio-alpha-D-ribose 1-phosphate
Step 1 of 6: Methylthioribose-1-phosphate isomerase, UniProt Q0ZB81, EC 5.3.1.23
  5-(methylsulfanyl)-alpha-D-ribose 1-phosphate = 5-(methylsulfanyl)-D-ribulose 1-phosphate [RHEA:19989]
  Location: Cytoplasm. Nucleus
  Function: Catalyzes the interconversion of methylthioribose-1-phosphate (MTR-1-P) into methylthioribulose-1-phosphate (MTRu-1-P).
  Evidence for the pathway: by sequence model
